Reaction: 2,4,6/3,5-Pentahydroxycyclohexanone <-> H2O + 3,5/4-Trihydroxycyclohexa-1,2-dione (SABIO-RK)